Curated chemical-gene interactions, Comparative Toxicogenomics Database
Organism: Blattella germanica

Interactions in context:
- GSTD1 protein results in increased glutathionylation of the compound (PMID 17331184)

Compound: 1,2-dichloro-4-nitrobenzene (MeSH C028328)
